betacyanin biosynthesis (via dopamine) (MetaCyc pathway; reactions matched in BKMS-react)

- tyrosinase (EC 1.14.18.1) [Homo sapiens TYR; Mus musculus Tyr];  (EC 1.10.3); catechol oxidase (EC 1.10.3.1): dopamine + O2 = 4-(2-aminoethyl)-1,2-benzoquinone + 2 H2O
   note: natural substrates
   ids: KEGG R08832; MetaCyc RXN-8623; SABIO-RK 11656; BRENDA BS289473
- no enzyme assigned: dopamine quinone + reduced two electron carrier = 2-descarboxy-cyclo-dopa + oxidized electron carrier + H+
   note: natural substrates, generic
   ids: MetaCyc RXN-8624
- no enzyme assigned: 2-descarboxy-cyclo-dopa + betalamate + H+ + oxidized electron carrier = 2-descarboxy-betanidin + H2O + reduced two electron carrier
   note: natural substrates, generic
   ids: MetaCyc RXN-8625
Gene names in square brackets are Swiss-Prot proteins with that EC number.